Pathway figure: Possible mechanism by which thioredoxin-interacting protein (Txnip) mediates ischemia/reperfusion (I/R) injury by interacting with mitochondrial thioredoxin-2 (TRX2)
Paper: The Emerging Role of Thioredoxin-Interacting Protein in Myocardial Ischemia/Reperfusion Injury. Bing F. Wang, et al. J Cardiovasc Pharmacol Ther. 2017 May;22(3):219-229. PMC5389923, Figure 1
Automatic matches of the figure's words to Homo sapiens gene names (unchecked): TXNIP, KMT2A, KMT2B

Caption: Possible mechanism by which thioredoxin-interacting protein (Txnip) mediates ischemia/reperfusion (I/R) injury by interacting with mitochondrial thioredoxin-2 (TRX2). Ischemia/reperfusion induces cellular production of reactive oxygen species (ROS). In response to oxidative stress, Txnip is shuttled from the nucleus to mitochondria, where TRX2 regulates the generation of mitochondrial ROS and the mitochondrial apoptosis signaling pathway. Thioredoxin-2 also repairs reversible oxidative protein damage by reducing disulfide bonds that are formed by the oxidation of cysteines. Thioredoxin-interacting protein binds to TRX2 through a disulfide bond formation, inhibiting the reducing functions of TRX2. The interaction between Txnip and TRX2 promotes the generation of mitochondrial ROS and triggers the mitochondrial apoptosis signaling pathway, which leads to I/R injury.
